Sulfur metabolism in Escherichia coli NA114
Subsystem of iECNA114_1301, a genome-scale metabolic model of Escherichia coli NA114. It holds 1 reaction and 1 gene.
The model file names no subsystems; reactions are grouped by the subsystem or pathway that their identifiers have in BiGG, VMH, KEGG or MetaCyc, so a group may be only a fragment of its pathway.

reaction | equation | compartment | EC | gene rule | PMID
ALDD31: Aminoacetaldehyde oxidation | Aminoacetaldehyde + H2O + NAD+ -> Glycine + 2 H+ + NADH | cytosol | - | aldB | -